Thiostrepton (cpd08845) in ModelSEED biochemistry

formula C72H86N19O18S5, charge 1, mass 1664.0; SMILES C=C(NC(=O)C(=C)NC(=O)c1csc(C2=N[C@@H]3c4csc(n4)[C@H]4NC(=O)c5csc(n5)[C@H](C(C)(O)[C@@H](C)O)NC(=O)[C@H]5CSC(=N5)/C(=C/C)NC(=O)[C@H]([C@@H](C)O)NC(=O)c5csc(n5)[C@]3(CC2)NC(=O)[C@H](C)NC(=O)C(=C)NC(=O)[C@H](C)NC(=O)[C@H]([C@@H](C)CC)[NH2+][C@@H]2C=Cc3c([C@H](C)O)cc(nc3[C@H]2O)C(=O)O[C@@H]4C)n1)C(N)=O; InChIKey NSFFHOGKXHRQEW-AIHSUZKVSA-O

Synonyms: thiostrepton A

KEGG C12054; MetaCyc CPD-13481

Formed in:
- H2O [inside] + ATP [inside] + Thiostrepton [outside] => ADP [inside] + Phosphate [inside] + H+ [inside] + Thiostrepton [inside] (rxn18650, EC 3.6.3.23)
- H2O [inside] + ATP [inside] + Thiostrepton [inside] => ADP [inside] + Phosphate [inside] + H+ [inside] + Thiostrepton [outside] (rxn18746, EC 3.6.3.44)